Possible Homo sapiens genes, matched automatically to the figure's text: TNF, EGF, MUC6, MT-CO1

Caption: Interactions of Lactobacillus rhamnosus GG or LRY (green) with Helicobacter pylori (red) and damaged epithelial cells at the gastric mucosal surface. (A) H. pylori upregulates TNF-α () and IL-8 (; ), which in turn upregulate gastrin-17 (). H. pylori produces urease to reduce the pH in its immediate environment as means of survival (). (B) Interactions under A are causing inflammation and apoptosis. (C) Gastric inflammation and apoptosis lead to ulceration. (D) LRY binds specifically at affected (mucosal) tissue due to change in microbiota and inflammatory markers (immunoglobulins and cytokines) and qualitative and quantitative changes in the mucus (). LRY upregulates COX-2 protein expression in damaged (ulcerated) stomachs (), which induces PGE2 modulated vascular endothelial growth factor (VEGF) expression, causing angiogenesis (; ; ). LRY inhibits H pylori induced IL-8 (interleukin-8) release (; ) and TNF-α release (; ). Through suppression of TNF-α and IL-8, H pylori induced elevated gastrin-17 levels are attenuated (). (E) LRY inhibits H pylori adhesion (), which appears to be related to competition for binding sites (; ). LRY activates Akt/protein kinase B, which is an anti-apoptotic signaling pathway (). LRY blocks p38 MAP, which is a pro-apoptosis (cell survival) signaling pathway (). LRY induces upregulation of ornithine decarboxylase (ODC) (enzyme essential in DNA stabilization and thus cell growth) and B-cell lymphoma 2 (Bcl-2) causing attenuation of apoptosis (). LRY shows antagonistic activity against H. pylori in vitro, possibly associated with lactic acid production (; ). Lactic acid increases the cell wand permeability of H. pylori. Besides, production of exopolysaccharide (), lectin (), and/or peptides with antimicrobial activity () by LRY has been shown to inhibit other pathogenic bacteria, however, this effect has not been shown for H. pylori specifically. LRY inhibits urease activity of H. pylori (). (F) LRY upregulates COX-1 (cyclooxygenase-1) protein expression (; ) in normal stomachs (ulcer prevention), which increases PGE2, which in turn protects mucus cells and increases trans mucosal resistance, thereby protecting mucosal cells from apoptosis (; ). LRY upregulates the expression of MUC3 and MUC6 mucin gene, causing significant increase in thickness of the basal mucus layer (; ). (G) LRY causes upregulation of phosphorylation level of epidermal growth factor receptor (EGF receptor), leading to cell proliferation and angiogenesis and suppresses cell apoptosis (). LRY initially improves epithelial (mucosal) barrier function (; ) but increases H. pylori induced barrier deterioration after incubation for 24–42 h, hence causes delayed cell membrane damage and leakage ().
Paper: The Probiotic Lactobacillus rhamnosus for Alleviation of Helicobacter pylori-Associated Gastric Pathology in East Africa. Nieke Westerik, et al. Front Microbiol. 2018;9:1873. PMC6102400, F1
Pathway figure: Interactions of Lactobacillus rhamnosus GG or LRY (green) with Helicobacter pylori (red) and damaged epithelial cells at the gastric mucosal surface
